Pathway: AMP biosynthesis via de novo pathway
Organism: Mycosarcoma maydis (Corn smut fungus) (Ustilago maydis)

Class: Purine metabolism

Sub-pathway: AMP from IMP
Step 1 of 2: Adenylosuccinate synthetase, gene UMAG_03851, UniProt Q4P7R2, EC 6.3.4.4
  IMP + L-aspartate + GTP = N(6)-(1,2-dicarboxyethyl)-AMP + GDP + phosphate + 2 H(+) [RHEA:15753]
  Cofactors: Mg(2+)
  Location: Cytoplasm
  Evidence for the pathway: by sequence model
